A lipid-related gene of Danio rerio (LIPID MAPS Proteome Database).

GO function: kinase activity (IEA); phosphatidylinositol 3-kinase regulator activity (IEA)
GO process: signal transduction (IEA)
GO component: phosphatidylinositol 3-kinase complex (IEA)
Domains: PI3 kinase, P85 regulatory subunit; Rho GTPase activation protein; Rho GTPase-activating protein domain; SH2 domain; SH3_domain

Together, these records describe pik3r2, phosphoinositide-3-kinase, regulatory subunit 2 (beta) (Danio rerio).